Pathway figure: TNF- A–inducible genes that were specifically downregulated after DC treatment but not by C95 curcumin: the cytokine and cytokine-receptor interaction pathway
Paper: Neuroprotective and Antiinflammatory Properties of a Novel Demethylated Curcuminoid. Savita Khanna, et al. Antioxid Redox Signal. 2009 Mar;11(3):449-468. PMC2787730, F9
Possible Homo sapiens genes, matched automatically to the figure's text: CSF2RB, IL6R, IL6, CSF2, CCL20, CCL25, IL11RA, IL3RA, IL11, IL3, CCR6, LIFR, CCR9, CCR4, OSM, CCL19, CCR7, IL2RA, IL2RB, LIF, CCL21, IL2RG, CNTFR, IL2, CCR2, CNTF, CCL4, IL4, CCL3, IL7R, CCL13, IL7, CCL7, CTF1, IL9R, IL9, CCL14, CCL16, IL15RA, CSF3, CSF3R, IL15, CCL23, LEP, LEPR, IL21, CCL15, CCR3
Possible Mus musculus genes, matched automatically to the figure's text: Csf2rb, Il6, Csf2, Cxcl2, Ccl20, Ccl25, Il3ra, Il11, Il3, Ccr6, Lifr, Ccr9, Om, Ccr4, Osm, Ccl19, Ccr7, Il2ra, Il2rb, Lif, Il2rg, Cntfr, Il2, Ccl12, Ccr2, Cntf, Ccl4, Il4, Cxcl12, Cxcl13, Ccl3, Il7r, Il7, Ccl7, Ctf1, Il9r, Il9, Il15ra, Csf3, Csf3r, Il15, Cxcl14, Lep, Lepr, Il21, Ccr3

Caption: TNF- α–inducible genes that were specifically downregulated after DC treatment but not by C95 curcumin: the cytokine and cytokine-receptor interaction pathway. The genes shown in cluster were subjected to functional analysis by using DAVID (NIAID, NIH). One of the major known pathways (KEGG) identified in this category was the cytokine–cytokine receptor interaction pathway as shown. The gene candidates that were differentially expressed in response to DC are marked with asterisks. DAVID, Database for Annotation, Visualization, and Integrated Discovery; KEGG, Kyoto Encyclopedia of Genes and Genomes. (For interpretation of the references to color in this figure legend, the reader is referred to the web version of this article at www.liebertonline.com/ars).
